A human gene variant entry

## Variations
this variant

## Networks
PI3K signaling (cancer) (nt06214)
Small cell lung cancer (nt06267)
Melanoma (nt06268)
Glioma (nt06273)
PI3K signaling (nt06530)

## Diseases
Small cell lung cancer (H00013)
Melanoma (H00038)
Glioma (H00042)

This variant is PTEN deletion.
KEGG variant 5728v1, Homo sapiens
Type: Loss of function
Gene: PTEN  phosphatidylinositol 3,4,5-trisphosphate 3-phosphatase and dual-specificity protein phosphatase PTEN isoform PTEN

## References
Knobbe CB et al. Pten signaling in gliomas. Neuro-oncol 4:196-211 (2002) doi:10.1093/neuonc/4.3.196
Li QJ et al. Evolving Molecular Genetics of Glioblastoma. Chin Med J (Engl) 129:464-71 (2016) doi:10.4103/0366-6999.176065
Pejkova S et al. Molecular Biology and Genetic Mechanisms in the Progression of the Malignant Skin Melanoma. Pril (Makedon Akad Nauk Umet Odd Med Nauki) 37:89-97 (2016) doi:10.1515/prilozi-2016-0021
